IL-7
Source: NetPath, through Pathway Commons. Organism: Homo sapiens.
Genes (15): CBLB, FYN, IL2RG, IL7, IL7R, IRS1, IRS2, JAK1, JAK3, PIK3R1, PTK2B, SHC1, STAT3, STAT5A, STAT5B
Pathway Commons derived these pairs by rule from the database's reactions. Any PMIDs belong to those reactions, and may not test the pair.

Binary relations derived from the pathway's reactions:
JAK1 changes the state of STAT5A [PMID 7479881, 7489741, 7521688, 7543676, 7568001, 7719937 and 164 more]; STAT5B [PMID 7479881, 7489741, 7521688, 7543676, 7568001, 7719937 and 36 more].
JAK1 controls phosphorylation of STAT5A [PMID 7479881, 7489741, 7543676, 7568001, 7719937, 7719938 and 147 more]; STAT5B [PMID 7479881, 7489741, 7543676, 7568001, 7719937, 7719938 and 18 more].
Found in complexes with one another: STAT5A, STAT5B [PMID 12039028, 14681455, 15561601, 24058793].
CBLB interacts with PIK3R1 [PMID 9614102, 10022120, 10086340, 11526404, 19190244]; SHC1 [PMID 9614102].
FYN interacts with IL7R [PMID 1465444, 7515933].
IL2RG interacts with IL7R [PMID 8128231, 8266077, 23726671]; JAK1 [PMID 7973658, 8041779]; JAK3 [PMID 7568005, 7721895, 7973657, 7973658, 7973659, 9553136 and 3 more].
IL7 interacts with IL7R [PMID 1558969, 2317865, 8266077, 8409434, 11858939, 17909291 and 1 more].
IL7R interacts with JAK1 [PMID 8647212, 10702271, 20167604, 20974963]; JAK3 [PMID 7481769, 15996891, 17554063]; PIK3R1 [PMID 7522165, 9233603]; PTK2B [PMID 10702271]; STAT3 [PMID 7719938]; STAT5A [PMID 7719938, 20974963]; STAT5B [PMID 7719938, 15067053, 20974963].
IRS1 interacts with JAK1 [PMID 7499365, 7544789, 9492017, 10358772, 11162588]; JAK3 [PMID 7499365, 9233603, 10358772]; PIK3R1 [PMID 1334490, 1381348, 7486683, 7499365, 7659087, 7680095 and 44 more].
IRS2 interacts with JAK3 [PMID 7499365, 10358772]; PIK3R1 [PMID 1334461, 8910607, 8954948, 9181473, 9233603, 9334184 and 20 more].
JAK1 interacts with PTK2B [PMID 10702271].
JAK3 interacts with PIK3R1 [PMID 7662955].
STAT3 interacts with STAT5A [PMID 9398404]; STAT5B [PMID 9398404, 10558875, 25241761].
STAT5A interacts with STAT5B [PMID 8702919, 9162035, 9398404, 9528750, 10358045, 10537136 and 3 more].